Organism: Ralstonia
Source: RegPrecise 3
Regulator type: Transcription factor
Genomes: Cupriavidus taiwanensis (2 genes); Ralstonia eutropha JMP134 (2 genes); Ralstonia metallidurans CH34 (2 genes); Ralstonia eutropha H16 (2 genes)
Most common sites: AAGCTGTCTGACAGCCT, AAGCTGTCAGACAGCCT, AATCTGTCTGACAGCCT

Regulated gene orthologs, most conserved first:
- sdaR (Predicted regulator of D-glucarate/D-galactarate utilization, GntR family): 4 of 4 genomes (RALTA_A1241, Reut_A1260, Rmet_1141, H16_A1320)
- COG579 (2-hydroxyglutarate dehydrogenase): 4 of 4 genomes (RALTA_A1240, Reut_A1259, Rmet_1140, H16_A1319)

Regulog: SdaR - Ralstonia
Biological process: Glucuronate utilization; Glucarate utilization; Galactarate utilization
Regulator family: GntR/Others
